L-arginine biosynthesis in Methanoculleus marisnigri (strain ATCC 35101 / DSM 1498 / JR1)

Class: Amino-acid biosynthesis

Sub-pathway: N(2)-acetyl-L-ornithine from L-glutamate
Step 2 of 4: Acetylglutamate kinase, gene argB (Memar_0154), UniProt A3CRT9, EC 2.7.2.8
  N-acetyl-L-glutamate + ATP = N-acetyl-L-glutamyl 5-phosphate + ADP [RHEA:14629]
  Location: Cytoplasm
  Function: Catalyzes the ATP-dependent phosphorylation of N-acetyl-L-glutamate.
  Evidence for the pathway: by sequence model
Step 3 of 4: N-acetyl-gamma-glutamyl-phosphate reductase, gene argC (Memar_0151), UniProt A3CRT6, EC 1.2.1.38
  N-acetyl-L-glutamate 5-semialdehyde + phosphate + NADP(+) = N-acetyl-L-glutamyl 5-phosphate + NADPH + H(+) [RHEA:21588]
  Location: Cytoplasm
  Evidence for the pathway: by sequence model

Sub-pathway: carbamoyl phosphate from bicarbonate
Step 1 of 1: Carbamoyl phosphate synthase large chain, gene carB (Memar_0990), UniProt A3CU73, EC 6.3.4.16, 6.3.5.5
  hydrogencarbonate + L-glutamine + 2 ATP + H2O = carbamoyl phosphate + L-glutamate + 2 ADP + phosphate + 2 H(+) [RHEA:18633]
  hydrogencarbonate + NH4(+) + 2 ATP = carbamoyl phosphate + 2 ADP + phosphate + 2 H(+) [RHEA:18029]
  Cofactors: Mg(2+), Mn(2+)
  Evidence for the pathway: by sequence model

Sub-pathway: L-arginine from L-ornithine and carbamoyl phosphate
Step 1 of 3: Ornithine carbamoyltransferase, gene argF (Memar_0999), UniProt A3CU82, EC 2.1.3.3
  carbamoyl phosphate + L-ornithine = L-citrulline + phosphate + H(+) [RHEA:19513]
  Location: Cytoplasm
  Evidence for the pathway: by sequence model
Step 3 of 3: Argininosuccinate lyase, gene argH (Memar_0852), UniProt A3CTT5, EC 4.3.2.1
  2-(N(omega)-L-arginino)succinate = fumarate + L-arginine [RHEA:24020]
  Location: Cytoplasm
  Evidence for the pathway: by sequence model
